Fuentealb2016 - Genome-scale metabolic reconstruction (iPF215) of Piscirickettsia salmonis LF-89 (BioModels MODEL1610250000): 0-importe aa cys
Organism: Piscirickettsia salmonis
1 reaction.

reaction | equation | compartment | EC | gene rule | PMID
L-cysteine | L-Cysteine => L-Cysteine (cpd00084_c0_c) | cytoplasm | - | - | -